Exchange and demand reactions in an organism that the file does not name
Subsystem of Published model iCR744, a genome-scale metabolic model of an organism that the file does not name. It holds 22 reactions.

Boundary reactions, extracellular, both ways: ala-D; arab-L; arg-L; asp-L; buts; eths; glc-D; gln-L; glu-L; hom-L; ile-L; istnt; lac-L; leu-L; mal-L; met-D; met-L; ppn; pro-L; rib-D; sula; val-L.